MNXR198780: reaction in the MetaNetX namespace

Reaction: FMNH2 (MNXM1107623) + sulfoacetate (MNXM1949) + O2 (MNXM735438) = FMN (MNXM1364148) + 2 H(+) (MNXM1) + glyoxylate (MNXM69) + sulfite (MNXM726339) + H2O (WATER)
Mass and charge balanced.
Compounds:
- FMNH2 (MNXM1107623; chebi:57618), C17H21N4O9P, charge -2, SMILES CC1=C(C)C=C2C(=C1)NC1=C(NC(=O)NC1=O)N2C[C@H](O)[C@H](O)[C@H](O)COP(=O)([O-])[O-]
- sulfoacetate (MNXM1949; chebi:58824), C2H2O5S, charge -2, SMILES O=C([O-])CS(=O)(=O)[O-]
- O2 (MNXM735438; chebi:15379), O2, charge 0, SMILES O=O
- FMN (MNXM1364148; chebi:58210), C17H18N4O9P, charge -3, SMILES CC1=C(C)C=C2C(=C1)N=C1C(=O)[N-]C(=O)N=C1N2C[C@H](O)[C@H](O)[C@H](O)COP(=O)([O-])[O-]
- H(+) (MNXM1; mnx:PROTON), H, charge 1, SMILES [H+]
- glyoxylate (MNXM69; chebi:36655), C2HO3, charge -1, SMILES O=CC(=O)[O-]
- sulfite (MNXM726339; chebi:17359), O3S, charge -2, SMILES O=S([O-])[O-]
- H2O (WATER; mnx:WATER), H2O, charge 0, SMILES [H]O[H]

The same reaction in each source database:
- Rhea 29311: sulfoacetate + FMNH2 + O2 = FMN + sulfite + glyoxylate + H2O + 2 H(+)
